EC 2.3.1.48: histone acetyltransferase (BRENDA) (part 2 of 26)

Protein (continued):
- from infected african green monkey kidney cell line CV-1; i.e. SV40; Betapolyomavirus macacae [Otto 1980]
- gene Gcn5; Saccharomyces cerevisiae, Arabidopsis thaliana, Drosophila melanogaster, Mus musculus [Berger 1999, Tanner 2000b, Trievel 2000, Langer 2001, Hasan 2002, Langer 2002, Hu 2015]
- gene Hbo1; Homo sapiens [Voss 2009]
- gene cbp; Mus musculus [Wang 2010]
- gene taf1; Homo sapiens [Hilton 2005]
- genes ham1 and ham2; Arabidopsis thaliana [Voss 2009]
- genes/proteins Sas2, Sas4, Sas5 forming the SAS complex; Saccharomyces cerevisiae [Sutton 2003]
- male sprague-dawley rats; Rattus norvegicus [Park 2005]
- nucleosomal H2A/H4 acetyltransferase, i.e. NuA4 protein; Saccharomyces cerevisiae [Ohba 1999]
- p300, Gcn5, Rtt109, and Esa1; Saccharomyces cerevisiae [Berndsen 2008]
- protein p55; Tetrahymena sp., Tetrahymena thermophila [Berger 1999, Hasan 2002]
- recombinant enzyme; Tetrahymena sp. [Poux 2003]
- recombinant from COS cell line and from Escherichia coli; i.e. HIV; Human Immunodeficiency Virus [Yamamoto 1997]
- several strains; Saccharomyces cerevisiae [Mai 2006]
- several strains, overview, gene HAT1; Saccharomyces cerevisiae [Qin 2006]
- wild-type strain BY4741 and deletion derivatives; Saccharomyces cerevisiae [Ginsburg 2009]
- wild-type strain W303-1a, gene hat1; Saccharomyces cerevisiae [Poveda 2008]
- yeast piccolo NuA4 complex; Saccharomyces cerevisiae [Arnold 2011]
- yeast-NuA4-like enzyme form; transcription-associated enzyme form A, containing protein p55 as catalytic subunit; Tetrahymena thermophila [Ohba 1999]
- zMoz; Danio rerio, Danio rerio zMoz [Voss 2009]
- CLOCK (O15516), KAT7 (O95251), TAF1 (P21675), NCOA1 (Q15788), KAT6B (Q8WYB5), CREBBP (Q92793), KAT6A (Q92794), KAT2A (Q92830), KAT2B (Q92831), KAT5 (Q92993), MYBBP1A (Q9BQG0), KAT8 (Q9H7Z6), ELP3 (Q9H9T3), GTF3C4 (Q9UKN8), NCOA3 (Q9Y6Q9); Homo sapiens [Fiorentino 2018]
- ELP3 (A0A125YMC0) (Me49); Toxoplasma gondii, Toxoplasma gondii ATCC 50611 [Stilger 2013]
- Elp3 (Q9VQZ6); Drosophila melanogaster [Singh 2010]
- Ep300 (B2RWS6); Mus musculus [Lamparter 2016]
- EP300 (Q09472); Homo sapiens [Mehta 2011, Shrimp 2016, Madia 2017, Liu 2019b, Inagaki 2016b, Sivanandam 2018]
- EP300 (Q09472), CREBBP (Q92793) (EP300 (Q09472): p300; CREBBP (Q92793): CBP); Homo sapiens [Inagaki 2016a]
- EP300 (Q09472), KAT2A (Q92830); Homo sapiens [Han 2017]
- EP300 (Q09472), KAT8 (Q9H7Z6); Homo sapiens [Wapenaar 2015]
- ESA1 (Q08649); Saccharomyces cerevisiae [Berndsen 2007, Yuan 2012]
- ESA1 (Q08649) (NuA4 is a 13-subunit KAT complex containing the essential catalytic domain Esa1); Saccharomyces cerevisiae, Saccharomyces cerevisiae BY4741 [Dacquay 2017, Rollins 2017]
- GCN5 (Q9NIS0); Toxoplasma gondii [Jeffers 2016b]
- GCN5B (S8F3V2); Toxoplasma gondii [Wang 2014]
- GCN5B (S8F3V2) (TgGCN5b); Toxoplasma gondii, Toxoplasma gondii ME49 [Jeffers 2016a]
- HAG1 (Q9AR19); Arabidopsis thaliana [Pavangadkar 2010]
- HAG3 (Q93ZR1); Arabidopsis thaliana [Kojima 2011]
- HAM1 (Q9FLF7), HAM2 (Q9LXD7) (HAM1 (Q9FLF7): HAM1; HAM1 or HAG4; HAM2 (Q9LXD7): HAM2; HAM2 or HAG5); Arabidopsis thaliana [Latrasse 2008]
- HAT (Q6RGS5); Plasmodium falciparum [Fan 2004]
- HAT1 (O14929); Homo sapiens [Wu 2012, Ngo 2019]
- HAT1 (O14929), EP300 (Q09472), CREBBP (Q92793), KAT2A (Q92830), KAT2B (Q92831), KAT5 (Q92993), KAT8 (Q9H7Z6); Homo sapiens [Deng 2016]
- HAT1 (Q8LPU4) (enzyme form B); Zea mays [Lusser 1999]
- hat1 (Q9UTM7) (several strains, overview, gene HAT1); Schizosaccharomyces pombe [Benson 2007]
- HPA3 (P39979), TAF1 (P46677), NUT1 (P53114), HPA2 (Q06592), RTT109 (Q07794); Saccharomyces cerevisiae, Saccharomyces cerevisiae ATCC 204508 [Fiorentino 2018]
- huaK (O34536); Bacillus subtilis, Bacillus subtilis 168 [Carabetta 2019]
- IDM1 (F4IXE7); Arabidopsis thaliana [Qian 2012]
- KAT14 (Q9H8E8) (ATAC2); Homo sapiens [Guelman 2009]
- KAT2A (Q92830); Homo sapiens [Jiang 2012, Carradori 2014, Ouyang 2019]
- KAT2A (Q92830) (gene Gcn5); Homo sapiens [Chen 2013]
- Kat2a (Q9JHD2); Mus musculus, Mus musculus C57BL/6 [Wang 2017, Dent 2017]
- Kat2b (I3M1C6), Crebbp (I3M5C0), Kat2a (I3M864), Hat1 (I3MK28); Ictidomys tridecemlineatus [Rouble 2018]
- KAT2B (Q92831); Homo sapiens [Dekker 2009, Arif 2009]
- Kat2b (Q9JHD1); Mus musculus [Bastiaansen 2013]
- Kat2b (Q9JHD1), Kat2a (Q9JHD2); Mus musculus [Liu 2019a]
- KAT5 (Q92993); Homo sapiens [Rollins 2017]
- Kat6a (Q8BZ21); Mus musculus [Leaver 2019]
- KAT6A (Q92794); Homo sapiens [Priebbenow 2020]
- KAT6B (Q8WYB5); Homo sapiens [Simo-Riudalbas 2015]
- KAT6B (Q8WYB5) (MORF protein, i.e. monocytic leukemia zinc finger protein-related factor; KAT6B (Q8WYB5): fragment EST clone of MORF protein, i.e. monocytic leukemia zinc finger protein-related factor); Homo sapiens [Champagne 1999]
- KAT7 (O95251); Homo sapiens [Lan 2020, Tao 2017]
- Kat7 (Q5SVQ0); Mus musculus [Lan 2020]
- Kat8 (Q9D1P2); Mus musculus [Valerio 2017, Yin 2017]
- KAT8 (Q9H7Z6); Homo sapiens [Dmitriev 2008, Fuellgrabe 2013, Zhang 2018b]
- KAT8 (Q9H7Z6) (MOF; KAT8 (Q9H7Z6): catalytic subunit of the male-specific lethal hiostone acetyltransferase complex); Homo sapiens [Cai 2009]
- mof (O02193), Taf1 (P51123), Tip60 (Q960X4); Drosophila melanogaster [Fiorentino 2018]
- NAA10 (P41227); Homo sapiens [Vo 2020, Lu Vo 2017]
- NAT4 (Q04751); Saccharomyces cerevisiae [Song 2003]
- Oga (Q9EQQ9); Mus musculus [Toleman 2004]
- PA4534 (Q9HVP3); Pseudomonas aeruginosa, Pseudomonas aeruginosa 1C, Pseudomonas aeruginosa ATCC 15692, Pseudomonas aeruginosa CIP 104116, Pseudomonas aeruginosa DSM 22644, Pseudomonas aeruginosa JCM 14847, Pseudomonas aeruginosa LMG 12228, Pseudomonas aeruginosa PRS 101 [Shin 2017]
- PF3D7_1118600 (Q8III2) (gene PF11_0192, putative); Plasmodium falciparum [Miao 2010]
- Q8IB67 (isolate 3D7); Plasmodium falciparum [Kumar 2017]
- RTT109 (Q07794); Saccharomyces cerevisiae [Albaugh 2010]
- Rv0998 (O05581); Mycobacterium tuberculosis, Mycobacterium tuberculosis ATCC 25618, Mycobacterium tuberculosis H37Rv [Rittershaus 2018]
- YAF9 (P53930); Saccharomyces cerevisiae [Le Masson 2003]

Reaction and mechanism:
- acetyl-CoA + [protein]-L-lysine = CoA + [protein]-N6-acetyl-L-lysine (MORF protein is also active as transcription factor); Homo sapiens [Champagne 1999]
- acetyl-CoA + [protein]-L-lysine = CoA + [protein]-N6-acetyl-L-lysine (PCAF and Gcn5 protein, fully ordered Bi-Bi kinetic mechanism with acetyl-CoA binding before histone H3); Homo sapiens, Saccharomyces cerevisiae [Tanner 2000a, Lau 2000, Tanner 2000b]
- acetyl-CoA + [protein]-L-lysine = CoA + [protein]-N6-acetyl-L-lysine (acetylation of lysine 5, 8, 12, and 16 of free histone H4); Pisum sativum, Homo sapiens, Saccharomyces cerevisiae, Tetrahymena thermophila [Mingarro 1993, Champagne 1999, Ohba 1999]
- acetyl-CoA + [protein]-L-lysine = CoA + [protein]-N6-acetyl-L-lysine (binding motifs); Homo sapiens, Saccharomyces cerevisiae, Tetrahymena thermophila [Langer 2002]
- acetyl-CoA + [protein]-L-lysine = CoA + [protein]-N6-acetyl-L-lysine (conserved catalytic mechanisms of HATs, overview. p300 utilizes a special type of sequential mechanism with a short-lived ternary complex, known as a Theorell-Chance mechanism); Homo sapiens [Berndsen 2008]
- acetyl-CoA + [protein]-L-lysine = CoA + [protein]-N6-acetyl-L-lysine (conserved catalytic mechanisms of HATs, overview. p300 utilizes a special type of sequential mechanism with a short-lived ternary complex, known as a Theorell-Chance mechanism. For Gcn5, p/CAF, and p300, only 3 to 5 residues on either side of the substrate lysine are required for efficient binding and catalysis by the catalytic domain); Saccharomyces cerevisiae [Berndsen 2008]
- acetyl-CoA + [protein]-L-lysine = CoA + [protein]-N6-acetyl-L-lysine (enzymes are also active as transcription coactivators and corepressors of transcription factors in gene regulation, acetylation of transcription factors, overview); Homo sapiens, Saccharomyces cerevisiae, Tetrahymena sp. [Berger 1999]
- acetyl-CoA + [protein]-L-lysine = CoA + [protein]-N6-acetyl-L-lysine (mechanisms); Homo sapiens, Saccharomyces cerevisiae, Tetrahymena thermophila [Berger 1999, Champagne 1999, Langer 2002]
- acetyl-CoA + [protein]-L-lysine = CoA + [protein]-N6-acetyl-L-lysine (non-processive mechanism, where the NuA4 histone acetyltransferasecomplex dissociates from substrate after each acetylation event); Saccharomyces cerevisiae [Arnold 2011]
- acetyl-CoA + [protein]-L-lysine = CoA + [protein]-N6-acetyl-L-lysine (ordered sequential catalytic mechanism of the MYST HAT with a direct-attack mechanism and direct acetyl transfer mechanism, not mediated by Cys304, within an Esa1acetyl-CoAhistone ternary complex, acetyl-CoA binds first and CoA is the last product released); Saccharomyces cerevisiae [Berndsen 2007]
- acetyl-CoA + [protein]-L-lysine = CoA + [protein]-N6-acetyl-L-lysine (ping-pong catalytic mechanism of bi-substrate histone acetyltransferase KAT8); Homo sapiens [Wapenaar 2015]
- acetyl-CoA + [protein]-L-lysine = CoA + [protein]-N6-acetyl-L-lysine (ping-pong mechanism); Bos taurus [Wong 1991]
- acetyl-CoA + [protein]-L-lysine = CoA + [protein]-N6-acetyl-L-lysine (ping-pong mechanism, enzyme form NII); Rattus norvegicus [Yukioka 1984]
- acetyl-CoA + [protein]-L-lysine = CoA + [protein]-N6-acetyl-L-lysine (rapid equilibrium ordered bireactant mechanism); Rattus norvegicus [Wiktorowicz 1981]
- acetyl-CoA + [protein]-L-lysine = CoA + [protein]-N6-acetyl-L-lysine (sequential mechanism in which acetyl-CoA and H3 bind to a complex of isoform Rtt109 and histone chaperone Vps75 without obligate order, followed by the direct attack of the unprotonated epsilon-amino group on acetyl-CoA, transferring the acetyl-group to H3 lysine residues The chemical attack of substrate lysine on the bound acetyl-CoA is the rate-limiting step of catalysis); Saccharomyces cerevisiae [Albaugh 2010]
- acetyl-CoA + [protein]-L-lysine = CoA + [protein]-N6-acetyl-L-lysine (ternary complexed mechanism for PCAF and Gnc5); Homo sapiens, Saccharomyces cerevisiae [Lau 2000, Tanner 2000b]

References:
[Yukioka 1984] Yukioka, M.; Sasaki, S.; Qi, S.L.; Inoue, A. Two species of histone acetyltransferase in rat liver nuclei (1984), J. Biol. Chem., 259, 8372-8377.
[Wiktorowicz 1981] Wiktorowicz, J.E.; Campos, K.L.; Bonner, J. Substrate and product inhibition initial rate kinetics of histone acetyltransferase (1981), Biochemistry, 20, 1464-1467.
[Wong 1991] Wong, L.J.C.; Sharpe, D.J.; Wong, S.S. High-mobility group and other nonhistone substrates for nuclear histone N-acetyltransferase (1991), Biochem. Genet., 29, 461-475.
[Otto 1980] Otto, B.; Bohm, J.; Knippers, R. A histone-specific acetyltransferase is associated with simian-virus-40 chromatin (1980), Eur. J. Biochem., 112, 363-366.
[Mingarro 1993] Mingarro, I.; Sendra, R.; Salvador, M.L.; Franco, L. Site specificity of pea histone acetyltransferase B in vitro (1993), J. Biol. Chem., 268, 13248-13252.
[Yamamoto 1997] Yamamoto, T.; Horikoshi, M. Novel substrate specificity of the histone acetyltransferase activity of HIV-1-Tat interactive protein Tip60 (1997), J. Biol. Chem., 272, 30595-30598.
[Berger 1999] Berger, S.L. Gene activation by histone and factor acetyltransferases (1999), Curr. Opin. Cell Biol., 11, 336-341.
[Champagne 1999] Champagne, N.; Bertos, N.R.; Pelletier, N.; Wang, A.H.; Vezmar, M.; Yang, Y.; Heng, H.H.; Yang, X.J. Identification of a human histone acetyltransferase related to monocytic leukemia zinc finger protein (1999), J. Biol. Chem., 274, 28528-28536.
[Ohba 1999] Ohba, R.; Steger, D.J.; Brownell, J.E.; Mizzen, C.A.; Cook, R.G.; Cote, J.; Workman, J.L.; Allis, C.D. A novel H2A/H4 nucleosomal histone acetyltransferase in Tetrahymena thermophila (1999), Mol. Cell. Biol., 19, 2061-2068.
[Lusser 1999] Lusser, A.; Eberharter, A.; Loidl, A.; Goralik-Schramel, M.; Horngacher, M.; Haas, H.; Loidl, P. Analysis of the histone acetyltransferase B complex of maize embryos (1999), Nucleic Acids Res., 27, 4427-4435.
[Tanner 2000a] Tanner, K.G.; Langer, M.R.; Denu, J.M. Kinetic mechanism of human histone acetyltransferase P/CAF (2000), Biochemistry, 39, 11961-11969.
[Lau 2000] Lau, O.D.; Courtney, A.D.; Vassilev, A.; Marzilli, L.A.; Cotter, R.J.; Nakatani, Y.; Cole, P.A. P300/CBP-associated factor histone acetyltransferase processing of a peptide substrate. Kinetic analysis of the catalytic mechanism (2000), J. Biol. Chem., 275, 21953-21959.
[Tanner 2000b] Tanner, K.G.; Langer, M.R.; Kim, Y.; Denu, J.M. Kinetic mechanism of the histone acetyltransferase GCN5 from yeast (2000), J. Biol. Chem., 275, 22048-22055.
[Trievel 2000] Trievel, R.C.; Li, F.Y.; Marmorstein, R. Application of a fluorescent histone acetyltransferase assay to probe the substrate specificity of the human p300/CBP-associated factor (2000), Anal. Biochem., 287, 319-328.
[Langer 2001] Langer, M.R.; Tanner, K.G.; Denu, J.M. Mutational analysis of conserved residues in the GCN5 family of histone acetyltransferases (2001), J. Biol. Chem., 276, 31321-31331.
[Hasan 2002] Hasan, S.; Hottiger, M.O. Histone acetyl transferases: a role in DNA repair and DNA replication (2002), J. Mol. Med., 80, 463-474.
[Langer 2002] Langer, M.R.; Fry, C.J.; Peterson, C.L.; Denu, J.M. Modulating acetyl-CoA binding in the GCN5 family of histone acetyltransferases (2002), J. Biol. Chem., 277, 27337-27344.
[Sutton 2003] Sutton, A.; Shia, W.J.; Band, D.; Kaufman, P.D.; Osada, S.; Workman, J.L.; Sternglanz, R. Sas4 and Sas5 are required for the histone acetyltransferase activity of Sas2 in the SAS complex (2003), J. Biol. Chem., 278, 16887-16892.
[Poux 2003] Poux, A.N.; Marmorstein, R. Molecular basis for Gcn5/PCAF histone acetyltransferase selectivity for histone and nonhistone substrates (2003), Biochemistry, 42, 14366-14374.
[Fan 2004] Fan, Q.; An, L.; Cui, L. Plasmodium falciparum histone acetyltransferase, a yeast GCN5 homologue involved in chromatin remodeling (2004), Eukaryot. Cell, 3, 264-276.
[Song 2003] Song, O.k.; Wang, X.; Waterborg, J.H.; Sternglanz, R. An Nalpha-acetyltransferase responsible for acetylation of the N-terminal residues of histones H4 and H2A (2003), J. Biol. Chem., 278, 38109-38112.
[Toleman 2004] Toleman, C.; Paterson, A.J.; Whisenhunt, T.R.; Kudlow, J.E. Characterization of the histone acetyltransferase (HAT) domain of a bifunctional protein with activable O-GlcNAcase and HAT activities (2004), J. Biol. Chem., 279, 53665-53673.
[Le Masson 2003] Le Masson, I.; Yu, D.Y.; Jensen, K.; Chevalier, A.; Courbeyrette, R.; Boulard, Y.; Smith, M.M.; Mann, C. Yaf9, a novel NuA4 histone acetyltransferase subunit, is required for the cellular response to spindle stress in yeast (2003), Mol. Cell. Biol., 23, 6086-6102.
[Park 2005] Park, P.H.; Lim, R.W.; Shukla, S.D. Involvement of histone acetyltransferase (HAT) in ethanol-induced acetylation of histone H3 in hepatocytes: potential mechanism for gene expression (2005), Am. J. Physiol. Gastrointest. Liver Physiol., 289, G1124-G1136.
[Berndsen 2007] Berndsen, C.E.; Albaugh, B.N.; Tan, S.; Denu, J.M. Catalytic mechanism of a MYST family histone acetyltransferase (2007), Biochemistry, 46, 623-629.
[Benson 2007] Benson, L.J.; Phillips, J.A.; Gu, Y.; Parthun, M.R.; Hoffman, C.S.; Annunziato, A.T. Properties of the type B histone acetyltransferase Hat1: H4 tail interaction, site preference, and involvement in DNA repair (2007), J. Biol. Chem., 282, 836-842.
[Mai 2006] Mai, A.; Rotili, D.; Tarantino, D.; Ornaghi, P.; Tosi, F.; Vicidomini, C.; Sbardella, G.; Nebbioso, A.; Miceli, M.; Altucci, L.; Filetici, P. Small-molecule inhibitors of histone acetyltransferase activity: identification and biological properties (2006), J. Med. Chem., 49, 6897-6907.
[Hilton 2005] Hilton, T.L.; Li, Y.; Dunphy, E.L.; Wang, E.H. TAF1 histone acetyltransferase activity in Sp1 activation of the cyclin D1 promoter (2005), Mol. Cell. Biol., 25, 4321-4332.
[Qin 2006] Qin, S.; Parthun, M.R. Recruitment of the type B histone acetyltransferase Hat1p to chromatin is linked to DNA double-strand breaks (2006), Mol. Cell. Biol., 26, 3649-3658.
[Dmitriev 2008] Dmitriev, R.I.; Shakhparonov, M.I.; Pestov, N.B. Structure and function of MYST1 histone acetyltransferase in the interactome of animal cells (2008), Biochemistry (Moscow), 73, 839-852.
[Voss 2009] Voss, A.K.; Thomas, T. MYST family histone acetyltransferases take center stage in stem cells and development (2009), Bioessays, 31, 1050-1061.
[Dekker 2009] Dekker, F.J.; Ghizzoni, M.; van der Meer, N.; Wisastra, R.; Haisma, H.J. Inhibition of the PCAF histone acetyl transferase and cell proliferation by isothiazolones (2009), Bioorg. Med. Chem., 17, 460-466.
[Latrasse 2008] Latrasse, D.; Benhamed, M.; Henry, Y.; Domenichini, S.; Kim, W.; Zhou, D.X.; Delarue, M. The MYST histone acetyltransferases are essential for gametophyte development in Arabidopsis (2008), BMC Plant Biol., 8, 121.
[Berndsen 2008] Berndsen, C.E.; Denu, J.M. Catalysis and substrate selection by histone/protein lysine acetyltransferases (2008), Curr. Opin. Struct. Biol., 18, 682-689.
[Wang 2010] Wang, J.; Weaver, I.; Gauthier-Fisher, A.; Wang, H.; He, L.; Yeomans, J.; Wondisford, F.; Kaplan, D.; Miller, F. CBP histone acetyltransferase activity regulates embryonic neural differentiation in the normal and Rubinstein-Taybi syndrome brain (2010), Dev. Cell, 18, 114-125.
[Poveda 2008] Poveda, A.; Sendra, R. Site specificity of yeast histone acetyltransferase B complex in vivo (2008), FEBS J., 275, 2122-2136.
[Cai 2009] Cai, Y.; Jin, J.; Swanson, S.K.; Cole, M.D.; Choi, S.H.; Florens, L.; Washburn, M.P.; Conaway, J.W.; Conaway, R.C. Subunit composition and substrate specificity of a MOF-containing histone acetyltransferase distinct from the male-specific lethal (MSL) complex (2009), J. Biol. Chem., 285, 4268-4272.
[Arif 2009] Arif, M.; Pradhan, S.K.; Thanuja, G.R.; Vedamurthy, B.M.; Agrawal, S.; Dasgupta, D.; Kundu, T.K. Mechanism of p300 specific histone acetyltransferase inhibition by small molecules (2009), J. Med. Chem., 52, 267-277.
[Guelman 2009] Guelman, S.; Kozuka, K.; Mao, Y.; Pham, V.; Solloway, M.J.; Wang, J.; Wu, J.; Lill, J.R.; Zha, J. The double-histone-acetyltransferase complex ATAC is essential for mammalian development (2009), Mol. Cell. Biol., 29, 1176-1188.
[Ginsburg 2009] Ginsburg, D.S.; Govind, C.K.; Hinnebusch, A.G. NuA4 lysine acetyltransferase Esa1 is targeted to coding regions and stimulates transcription elongation with Gcn5 (2009), Mol. Cell. Biol., 29, 6473-6487.
[Albaugh 2010] Albaugh, B.N.; Kolonko, E.M.; Denu, J.M. Kinetic mechanism of the Rtt109-Vps75 histone acetyltransferase-chaperone complex (2010), Biochemistry, 49, 6375-6385.
[Arnold 2011] Arnold, K.M.; Lee, S.; Denu, J.M. Processing mechanism and substrate selectivity of the core NuA4 histone acetyltransferase complex (2011), Biochemistry, 50, 727-737.
[Yuan 2012] Yuan, H.; Rossetto, D.; Mellert, H.; Dang, W.; Srinivasan, M.; Johnson, J.; Hodawadekar, S.; Ding, E.C.; Speicher, K.; Abshiru, N.; Perry, R.; Wu, J.; Yang, C.; Zheng, Y.G.; Speicher, D.W.; Thibault, P.; Verreault, A.; Johnson, F.B.; Berger, S.L.; Sternglanz, R.; McMahon, S.B.; Cote, J.; Marmorstein, R. MYST protein acetyltransferase activity requires active site lysine autoacetylation (2012), EMBO J., 31, 58-70.
[Singh 2010] Singh, N.; Lorbeck, M.T.; Zervos, A.; Zimmerman, J.; Elefant, F. The histone acetyltransferase Elp3 plays in active role in the control of synaptic bouton expansion and sleep in Drosophila (2010), J. Neurochem., 115, 493-504.
[Mehta 2011] Mehta, K.R.; Yang, C.Y.; Montclare, J.K. Modulating substrate specificity of histone acetyltransferase with unnatural amino acids (2011), Mol. Biosyst., 7, 3050-3055.
[Miao 2010] Miao, J.; Fan, Q.; Cui, L.; Li, X.; Wang, H.; Ning, G.; Reese, J.C.; Cui, L. The MYST family histone acetyltransferase regulates gene expression and cell cycle in malaria parasite Plasmodium falciparum (2010), Mol. Microbiol., 78, 883-902.
[Kojima 2011] Kojima, S.; Iwasaki, M.; Takahashi, H.; Imai, T.; Matsumura, Y.; Fleury, D.; Van Lijsebettens, M.; Machida, Y.; Machida, C. Asymmetric leaves2 and Elongator, a histone acetyltransferase complex, mediate the establishment of polarity in leaves of Arabidopsis thaliana (2011), Plant Cell Physiol., 52, 1259-1273.
[Pavangadkar 2010] Pavangadkar, K.; Thomashow, M.F.; Triezenberg, S.J. Histone dynamics and roles of histone acetyltransferases during cold-induced gene regulation in Arabidopsis (2010), Plant Mol. Biol., 74, 183-200.
[Jiang 2012] Jiang, J.; Lu, J.; Lu, D.; Liang, Z.; Li, L.; Ouyang, S.; Kong, X.; Jiang, H.; Shen, B.; Luo, C. Investigation of the acetylation mechanism by GCN5 histone acetyltransferase (2012), PLoS ONE, 7, e36660.
[Wu 2012] Wu, H.; Moshkina, N.; Min, J.; Zeng, H.; Joshua, J.; Zhou, M.M.; Plotnikov, A.N. Structural basis for substrate specificity and catalysis of human histone acetyltransferase 1 (2012), Proc. Natl. Acad. Sci. USA, 109, 8925-8930.
[Qian 2012] Qian, W.; Miki, D.; Zhang, H.; Liu, Y.; Zhang, X.; Tang, K.; Kan, Y.; La, H.; Li, X.; Li, S.; Zhu, X.; Shi, X.; Zhang, K.; Pontes, O.; Chen, X.; Liu, R.; Gong, Z.; Zhu, J. A histone acetyltransferase regulates active DNA demethylation in Arabidopsis (2012), Science, 336, 1445-1448.
[Jeffers 2016a] Jeffers, V.; Gao, H.; Checkley, L.A.; Liu, Y.; Ferdig, M.T.; Sullivan, W.J. Garcinol inhibits GCN5-mediated lysine acetyltransferase activity and prevents replication of the parasite Toxoplasma gondii (2016), Antimicrob. Agents Chemother., 60, 2164-2170.
[Bastiaansen 2013] Bastiaansen, A.J.; Ewing, M.M.; de Boer, H.C.; van der Pouw Kraan, T.C.; de Vries, M.R.; Peters, E.A.; Welten, S.M.; Arens, R.; Moore, S.M.; Faber, J.E.; Jukema, J.W.; Hamming, J.F.; Nossent, A.Y.; Quax, P.H. Lysine acetyltransferase PCAF is a key regulator of arteriogenesis (2013), Arterioscler. Thromb. Vasc. Biol., 33, 1902-1910.
[Simo-Riudalbas 2015] Simo-Riudalbas, L.; Perez-Salvia, M.; Setien, F.; Villanueva, A.; Moutinho, C.; Martinez-Cardus, A.; Moran, S.; Berdasco, M.; Gomez, A.; Vidal, E.; Soler, M.; Heyn, H.; Vaquero, A.; de la Torre, C.; Barcelo-Batllori, S.; Vidal, A.; Roz, L.; Pastorino, U.; Szakszon, K.; Borck, G.; Moura, C.S.; Carneiro, F.; Zondervan, I.; Savola, S.; Iwakawa, R.; Kohno, T.; Yokota, J.; Esteller, M. KAT6B is a tumor suppressor histone H3 lysine 23 acetyltransferase undergoing genomic loss in small cell lung cancer (2015), Cancer Res., 75, 3936-3945.
[Wapenaar 2015] Wapenaar, H.; van der Wouden, P.E.; Groves, M.R.; Rotili, D.; Mai, A.; Dekker, F.J. Enzyme kinetics and inhibition of histone acetyltransferase KAT8 (2015), Eur. J. Med. Chem., 105, 289-296.
[Carradori 2014] Carradori, S.; Rotili, D.; De Monte, C.; Lenoci, A.; D'Ascenzio, M.; Rodriguez, V.; Filetici, P.; Miceli, M.; Nebbioso, A.; Altucci, L.; Secci, D.; Mai, A. Evaluation of a large library of (thiazol-2-yl)hydrazones and analogues as histone acetyltransferase inhibitors: enzyme and cellular studies (2014), Eur. J. Med. Chem., 80, 569-578.
[Inagaki 2016a] Inagaki, Y.; Shiraki, K.; Sugimoto, K.; Yada, T.; Tameda, M.; Ogura, S.; Yamamoto, N.; Takei, Y.; Ito, M. Epigenetic regulation of proliferation and invasion in hepatocellular carcinoma cells by CBP/p300 histone acetyltransferase activity (2016), Int. J. Oncol., 48, 533-540.
[Chen 2013] Chen, L.; Wei, T.; Si, X.; Wang, Q.; Li, Y.; Leng, Y.; Deng, A.; Chen, J.; Wang, G.; Zhu, S.; Kang, J. Lysine acetyltransferase GCN5 potentiates the growth of non-small cell lung cancer via promotion of E2F1, cyclin D1, and cyclin E1 expression (2013), J. Biol. Chem., 288, 14510-14521.
[Stilger 2013] Stilger, K.L.; Sullivan, W.J. Elongator protein 3 (Elp3) lysine acetyltransferase is a tail-anchored mitochondrial protein in Toxoplasma gondii (2013), J. Biol. Chem., 288, 25318-25329.
[Fuellgrabe 2013] Fuellgrabe, J.; Lynch-Day, M.A.; Heldring, N.; Li, W.; Struijk, R.B.; Ma, Q.; Hermanson, O.; Rosenfeld, M.G.; Klionsky, D.J.; Joseph, B. The histone H4 lysine 16 acetyltransferase hMOF regulates the outcome of autophagy (2013), Nature, 500, 468-471.
[Hu 2015] Hu, Z.; Song, N.; Zheng, M.; Liu, X.; Liu, Z.; Xing, J.; Ma, J.; Guo, W.; Yao, Y.; Peng, H.; Xin, M.; Zhou, D.X.; Ni, Z.; Sun, Q. Histone acetyltransferase GCN5 is essential for heat stress-responsive gene activation and thermotolerance in Arabidopsis (2015), Plant J., 84, 1178-1191.
[Wang 2014] Wang, J.; Dixon, S.E.; Ting, L.M.; Liu, T.K.; Jeffers, V.; Croken, M.M.; Calloway, M.; Cannella, D.; Hakimi, M.A.; Kim, K.; Sullivan, W.J. Lysine acetyltransferase GCN5b interacts with AP2 factors and is required for Toxoplasma gondii proliferation (2014), PLoS Pathog., 10, e1003830.
[Han 2017] Han, Z.; Chou, C.W.; Yang, X.; Bartlett, M.G.; Zheng, Y.G. Profiling cellular substrates of lysine acetyltransferases GCN5 and p300 with orthogonal labeling and click chemistry (2017), ACS Chem. Biol., 12, 1547-1555 .
[Shrimp 2016] Shrimp, J.H.; Sorum, A.W.; Garlick, J.M.; Guasch, L.; Nicklaus, M.C.; Meier, J.L. Characterizing the covalent targets of a small molecule inhibitor of the lysine acetyltransferase P300 (2016), ACS Med. Chem. Lett., 7, 151-155 .
[Jeffers 2016b] Jeffers, V.; Gao, H.; Checkley, L.A.; Liu, Y.; Ferdig, M.T.; Sullivan, W.J. Garcinol inhibits GCN5-mediated lysine acetyltransferase activity and prevents replication of the parasite Toxoplasma gondii (2016), Antimicrob. Agents Chemother., 60, 2164-2170 .
[Ouyang 2019] Ouyang, C.; Mu, J.; Lu, Q.; Li, J.; Zhu, H.; Wang, Q.; Zou, M.H.; Xie, Z. Autophagic degradation of KAT2A/GCN5 promotes directional migration of vascular smooth muscle cells by reducing TUBA/alpha-tubulin acetylation (2019), Autophagy, 2019, 1-18 .
[Shin 2017] Shin, S.; Choe, J. Crystal structure of Pseudomonas aeruginosa N-acetyltransferase PA4534 (2017), Biochem. Biophys. Res. Commun., 487, 236-240 .
[Valerio 2017] Valerio, D.; Xu, H.; Eisold, M.; Woolthuis, C.; Pandita, T.; Armstrong, S. Histone acetyltransferase activity of MOF is required for adult but not early fetal hematopoiesis in mice (2017), Blood, 129, 48-59 .
[Liu 2019a] Liu, Y.; Bao, C.; Wang, L.; Han, R.; Beier, U.H.; Akimova, T.; Cole, P.A.; Dent, S.Y.R.; Hancock, W.W. Complementary roles of GCN5 and PCAF in Foxp3+ T-regulatory cells (2019), Cancers (Basel), 11, 554 .
[Rittershaus 2018] Rittershaus, E.S.C.; Baek, S.H.; Krieger, I.V.; Nelson, S.J.; Cheng, Y.S.; Nambi, S.; Baker, R.E.; Leszyk, J.D.; Shaffer, S.A.; Sacchettini, J.C.; Sassetti, C.M. A lysine acetyltransferase contributes to the metabolic adaptation to hypoxia in Mycobacterium tuberculosis (2018), Cell Chem. Biol., 25, 1495-1505.e3 .
[Wang 2017] Wang, Y.; Yun, C.; Gao, B.; Xu, Y.; Zhang, Y.; Wang, Y.; Kong, Q.; Zhao, F.; Wang, C.R.; Dent, S.Y.R.; Wang, J.; Xu, X.; Li, H.B.; Fang, D. The lysine acetyltransferase GCN5 is required for iNKT cell development through EGR2 acetylation (2017), Cell Rep., 20, 600-612 .
[Lan 2020] Lan, R.; Wang, Q. Deciphering structure, function and mechanism of lysine acetyltransferase HBO1 in protein acetylation, transcription regulation, DNA replication and its oncogenic properties in cancer (2020), Cell. Mol. Life Sci., 77, 637-649 .
[Ngo 2019] Ngo, L.; Brown, T.; Zheng, Y.G. Bisubstrate inhibitors to target histone acetyltransferase 1 (2019), Chem. Biol. Drug Des., 93, 865-873 .
[Madia 2017] Madia, V.; Benedetti, R.; Barreca, M.; Ngo, L.; Pescatori, L.; Messore, A.; Pupo, G.; Saccoliti, F.; Valente, S.; Mai, A.; Scipione, L.; Zheng, Y.; Tintori, C.; Botta, M.; Cecchetti, V.; Altucci, L.; Di Santo, R.; Costi, R. Structure-activity relationships on cinnamoyl derivatives as inhibitors of p300 histone acetyltransferase (2017), ChemMedChem, 12, 1359-1368 .
[Yin 2017] Yin, S.; Jiang, X.; Jiang, H.; Gao, Q.; Wang, F.; Fan, S.; Khan, T.; Jabeen, N.; Khan, M.; Ali, A.; Xu, P.; Pandita, T.; Fan, H.; Zhang, Y.; Shi, Q. Histone acetyltransferase KAT8 is essential for mouse oocyte development by regulating reactive oxygen species levels (2017), Development, 144, 2165-2174 .
[Kumar 2017] Kumar, A.; Bhowmick, K.; Vikramdeo, K.; Mondal, N.; Subbarao, N.; Dhar, S. Designing novel inhibitors against histone acetyltransferase (HAT  GCN5) of Plasmodium falciparum (2017), Eur. J. Med. Chem., 138, 26-37 .
[Zhang 2018b] Zhang, R.; Wang, J.; Zhao, L.; Liu, S.; Du, D.; Ding, H.; Chen, S.; Yue, L.; Liu, Y.C.; Zhang, C.; Liu, H.; Luo, C. Identification of novel inhibitors of histone acetyltransferase hMOF through high throughput screening (2018), Eur. J. Med. Chem., 157, 867-876 .
[Liu 2019b] Liu, R.; Zhang, Z.; Yang, H.; Zhou, K.; Geng, M.; Zhou, W.; Zhang, M.; Huang, X.; Li, Y. Design, synthesis, and biological evaluation of a new class of histone acetyltransferase p300 inhibitors (2019), Eur. J. Med. Chem., 180, 171-190 .
[Fiorentino 2018] Fiorentino, F.; Mai, A.; Rotili, D. Lysine acetyltransferase inhibitors structure-activity relationships and potential therapeutic implications (2018), Future Med. Chem., 10, 1067-1091 .
[Dacquay 2017] Dacquay, L.; Flint, A.; Butcher, J.; Salem, D.; Kennedy, M.; Kaern, M.; Stintzi, A.; Baetz, K. NuA4 lysine acetyltransferase complex contributes to phospholipid homeostasis in Saccharomyces cerevisiae (2017), G3 (Bethesda), 7, 1799-1809 .
[Inagaki 2016b] Inagaki, Y.; Shiraki, K.; Sugimoto, K.; Yada, T.; Tameda, M.; Ogura, S.; Yamamoto, N.; Takei, Y.; Ito, M. Epigenetic regulation of proliferation and invasion in hepatocellular carcinoma cells by CBP/p300 histone acetyltransferase activity (2016), Int. J. Oncol., 48, 533-540 .
[Sivanandam 2018] Sivanandam, M.; Saravanan, K.; Kumaradhas, P. Insights into intermolecular interactions, electrostatic properties and the stability of C646 in the binding pocket of p300 histone acetyltransferase enzyme A combined molecular dynamics and charge density study (2018), J. Biomol. Struct. Dyn., 36, 3246-3264 .
[Leaver 2019] Leaver, D.; Cleary, B.; Nguyen, N.; Priebbenow, D.; Lagiakos, H.; Sanchez, J.; Xue, L.; Huang, F.; Sun, Y.; Mujumdar, P.; Mudududdla, R.; Varghese, S.; Teguh, S.; Charman, S.; White, K.; Katneni, K.; Cuellar, M.; Strasser, J.; Dahlin, J.; Walters, M. Discovery of benzoylsulfonohydrazides as potent inhibitors of the histone acetyltransferase KAT6A (2019), J. Med. Chem., 62, 7146-7159 .
[Priebbenow 2020] Priebbenow, D.L.; Leaver, D.J.; Nguyen, N.; Cleary, B.; Lagiakos, H.R.; Sanchez, J.; Xue, L.; Huang, F.; Sun, Y.; Mujumdar, P.; Mudududdla, R.; Varghese, S.; Teguh, S.; Charman, S.A.; White, K.L.; Shackleford, D.M.; Katneni, K.; Cuellar, M.; Strasser, J.M.; Dahlin, J.L.; Walters, M.A.; Street, I.P.; Monahan, B.J.; Jarman, K.E.; Jousset Sabroux, H.; Falk, H.; Chung, M.C.; Hermans, S.J.; Downer, N.L.; Parker, M.W.; Voss, A.K.; Thomas, T.; Baell, J.B. Discovery of acylsulfonohydrazide-derived inhibitors of the lysine acetyltransferase, KAT6A, as potent senescence-inducing anti-cancer agents (2020), J. Med. Chem., 63, 4655-4684 .
[Rouble 2018] Rouble, A.N.; Hawkins, L.J.; Storey, K.B. Roles for lysine acetyltransferases during mammalian hibernation (2018), J. Therm. Biol., 74, 71-76 .
[Dent 2017] Dent, J.R.; Martins, V.F.; Svensson, K.; LaBarge, S.A.; Schlenk, N.C.; Esparza, M.C.; Buckner, E.H.; Meyer, G.A.; Hamilton, D.L.; Schenk, S.; Philp, A. Muscle-specific knockout of general control of amino acid synthesis 5 (GCN5) does not enhance basal or endurance exercise-induced mitochondrial adaptation (2017), Mol. Metab., 6, 1574-1584 .
[Vo 2020] Vo, T.T.L.; Park, J.H.; Lee, E.J.; Nguyen, Y.T.K.; Han, B.W.; Nguyen, H.T.T.; Mun, K.C.; Ha, E.; Kwon, T.K.; Kim, K.W.; Jeong, C.H.; Seo, J.H. Characterization of lysine acetyltransferase activity of recombinant human ARD1/NAA10 (2020), Molecules, 25, 588 .
[Tao 2017] Tao, Y.; Zhong, C.; Zhu, J.; Xu, S.; Ding, J. Structural and mechanistic insights into regulation of HBO1 histone acetyltransferase activity by BRPF2 (2017), Nucleic Acids Res., 45, 5707-5719 .
[Lu Vo 2017] Lu Vo, T.; Park, J.; Seo, J.; Lee, E.; Choi, H.; Bae, S.; Le, H.; An, S.; Lee, H.; Wee, H.; Kim, K. ARD1-mediated aurora kinase A acetylation promotes cell proliferation and migration (2017), Oncotarget, 8, 57216-57230 .
[Rollins 2017] Rollins, M.; Huard, S.; Morettin, A.; Takuski, J.; Pham, T.T.; Fullerton, M.D.; Cote, J.; Baetz, K. Lysine acetyltransferase NuA4 and acetyl-CoA regulate glucose-deprived stress granule formation in Saccharomyces cerevisiae (2017), PLoS Genet., 13, e1006626 .
[Carabetta 2019] Carabetta, V.J.; Greco, T.M.; Cristea, I.M.; Dubnau, D. YfmK is an Nepsilon-lysine acetyltransferase that directly acetylates the histone-like protein HBsu in Bacillus subtilis (2019), Proc. Natl. Acad. Sci. USA, 116, 3752-3757 .
[Deng 2016] Deng, W.; Wang, C.; Zhang, Y.; Xu, Y.; Zhang, S.; Liu, Z.; Xue, Y. GPS-PAIL prediction of lysine acetyltransferase-specific modification sites from protein sequences (2016), Sci. Rep., 6, 39787 .
[Lamparter 2016] Lamparter, C.; Winn, L. Valproic acid exposure decreases Cbp/p300 protein expression and histone acetyltransferase activity in P19 cells (2016), Toxicol. Appl. Pharmacol., 306, 69-78 .